Dars: innate immunity interactions
Curated in InnateDB. Organism: Mus musculus.

- Eed interacts with Dars (physical association). coimmunoprecipitation, stem cell, embryo, PMID 24457600; affinity chromatography technology, PMID 24457600